Curated chemical-gene interactions, Comparative Toxicogenomics Database
Organism: Chironomus riparius

The compound analog affects the expression of mRNA:
- GSTD1, GSTD2, GSTS1, GSTS3, GSTZ1 (PMID 21276481)

The compound analog results in increased expression of mRNA:
- GSTD3, GSTE1, GSTO1 (PMID 21276481)

The compound analog results in decreased expression of mRNA:
- GSTS2 (PMID 21276481)

The compound results in increased expression of mRNA:
- GSTT1 (PMID 21276481)

Compound: Silver (MeSH D012834)
